Interleukin-24 receptor-ligand complex, type 2
Organism: Homo sapiens
Complex Portal accession: CPX-10311
Also called: ST16-IL22RA1-DIRS1 complex; IL24-IL22R-IL20RB complex; MDA7-IL22RA1-IL20RB complex
Assembly: Heterotrimer

Pleiotropic cytokine-receptor complex with diverse roles in immune response, tissue homeostasis, host defense, and oncogenesis. Cytokine binding to its receptor complex initiates signalling, primarily triggering the JAK/STAT pathway recruiting JAK1/Tyk2 and STAT1(P42224) and STAT3(P40763) to mediate cell differentiation, proliferation and apoptosis, but it can also utilise the MAPK pathway to mediate tumour suppressive effects. IL24 is expressed in a variety of immune cells as well as epithelial cells such as keratinocytes and fibroblasts. Elevated levels of IL24 is associated with many pro-inflammatory and autoimmune diseases such as psoriasis and rheumatoid arthiritis but it can also play a protective anti-inflammatory role such as in multiple sclerosis where IL24 deficiency leads to experimental autoimmune encephalomyelitis.

Properties: IL24 signals through two types of receptor complexes: a type 1 (CPX-10310) and a type 2 (this complex). It is unclear whether there is a difference in cellular responses elicited by the two types of receptor complexes. The common receptor, IL20RB is thought to bind IL24 with higher affinity than IL22RA1.

Gene Ontology: regulation of cell population proliferation (GO:0042127); cytokine receptor activity (GO:0004896); receptor complex (GO:0043235); cellular response to interleukin-4 (GO:0071353); apoptotic process (GO:0006915)

Components:
IL24 (Interleukin-24, UniProt Q13007), 1 copy
IL20RB (Interleukin-20 receptor subunit beta, UniProt Q6UXL0), 1 copy
IL22RA1 (Interleukin-22 receptor subunit alpha-1, UniProt Q8N6P7), 1 copy

Reactome: R-HSA-448735
Evidence: physical interaction evidence used in manual assertion (ECO:0000353); wwpdb:6DF3
References: PMID 30111632, PMID 35054813